ZNF236-DT (Homo sapiens): relations recorded in Comparative Toxicogenomics Database

ZNF236-DT is affected by Aflatoxin B2 alpha [PMID 30157460]; BKM120 [PMID 36139627]; acrylamide [PMID 32763439]; aflatoxin B1 [PMID 30157460]; benzo[a]pyrene [PMID 30157460]; bisphenol A [PMID 31601247]; fulvestrant [PMID 31601247]; sotorasib [PMID 36139627]; trametinib [PMID 36139627].